iEC1356_Bl21DE3: Membrane Lipid Metabolism
Organism: Escherichia coli BL21(DE3)
60 reactions and 15 genes.
The model file names no subsystems; reactions are grouped by the subsystem or pathway that their identifiers have in BiGG, VMH, KEGG or MetaCyc, so a group may be only a fragment of its pathway.

reaction | equation | compartment | EC | gene rule | PMID
ACOAD8f: Acyl-CoA dehydrogenase (octadecanoyl-CoA) | Flavin adenine dinucleotide oxidized + Stearoyl-CoA (n-C18:0CoA) <=> Flavin adenine dinucleotide reduced + Trans-Octadec-2-enoyl-CoA | cytosol | - | fadE | -
CTECOAI8_copy1: 3-cis-2-trans-enoyl-CoA isomerase | Octadecenoyl-CoA (n-C18:1CoA) <=> Trans-Octadec-2-enoyl-CoA | cytosol | 5.3.3.8 | ECD_RS19545 | -
ECOAH8: 3-hydroxyacyl-CoA dehydratase (3-hydroxyoctadecanoyl-CoA) | (S)-3-Hydroxyoctadecanoyl-CoA <=> H2O + Trans-Octadec-2-enoyl-CoA | cytosol | 4.2.1.134, 4.2.1.17 | ECD_RS19545 or ECD_RS11740 | -
CTECOAI6_copy1: 3-cis-2-trans-enoyl-CoA isomerase | Tetradecenoyl-CoA (n-C14:1CoA) <=> Trans-Tetradec-2-enoyl-CoA | cytosol | 5.3.3.8 | ECD_RS19545 | -
ACOAD6f: Acyl-CoA dehydrogenase (tetradecanoyl-CoA) | Flavin adenine dinucleotide oxidized + Tetradecanoyl-CoA (n-C14:0CoA) <=> Flavin adenine dinucleotide reduced + Trans-Tetradec-2-enoyl-CoA | cytosol | 1.3.99.3, 1.3.8.9, 1.3.99.-, 1.3.3.6, 1.3.8.8, 1.3.8.7 | fadE | -
ECOAH6: 3-hydroxyacyl-CoA dehydratase (3-hydroxytetradecanoyl-CoA) | (S)-3-Hydroxytetradecanoyl-CoA <=> H2O + Trans-Tetradec-2-enoyl-CoA | cytosol | 4.2.1.17, 4.2.1.74 | ECD_RS19545 or ECD_RS11740 | -
CTECOAI7_copy1: 3-cis-2-trans-enoyl-CoA isomerase | Hexadecenoyl-CoA (n-C16:1CoA) <=> Trans-Hexadec-2-enoyl-CoA | cytosol | 5.3.3.8 | ECD_RS19545 | -
ACOAD7f: Acyl-CoA dehydrogenase (hexadecanoyl-CoA) | Flavin adenine dinucleotide oxidized + Palmitoyl-CoA (n-C16:0CoA) <=> Flavin adenine dinucleotide reduced + Trans-Hexadec-2-enoyl-CoA | cytosol | 1.3.99.3, 1.3.8.9, 1.3.99.-, 1.3.3.6, 1.3.8.8, 1.3.8.7 | fadE | -
ECOAH7: 3-hydroxyacyl-CoA dehydratase (3-hydroxyhexadecanoyl-CoA) | (S)-3-Hydroxyhexadecanoyl-CoA <=> H2O + Trans-Hexadec-2-enoyl-CoA | cytosol | 4.2.1.17, 4.2.1.74 | ECD_RS19545 or ECD_RS11740 | -
CTECOAI7_copy2: 3-cis-2-trans-enoyl-CoA isomerase | Hexadecenoyl-CoA (n-C16:1CoA) => Trans-Hexadec-2-enoyl-CoA | cytosol | 5.3.3.8 | ECD_RS19545 | -
CTECOAI8_copy2: 3-cis-2-trans-enoyl-CoA isomerase | Octadecenoyl-CoA (n-C18:1CoA) => Trans-Octadec-2-enoyl-CoA | cytosol | 5.3.3.8 | ECD_RS19545 | -
CTECOAI6_copy2: 3-cis-2-trans-enoyl-CoA isomerase | Tetradecenoyl-CoA (n-C14:1CoA) => Trans-Tetradec-2-enoyl-CoA | cytosol | 5.3.3.8 | ECD_RS19545 | -
ACOAD1f: Acyl-CoA dehydrogenase (butanoyl-CoA) | Butanoyl-CoA + Flavin adenine dinucleotide oxidized <=> Crotonoyl-CoA + Flavin adenine dinucleotide reduced | cytosol | 1.3.99.3, 1.3.8.1, 1.3.99.-, 1.3.3.6, 1.3.8.7 | fadE | -
ECOAH1: 3-hydroxyacyl-CoA dehydratase (3-hydroxybutanoyl-CoA) | (S)-3-Hydroxybutanoyl-CoA <=> Crotonoyl-CoA + H2O | cytosol | 4.2.1.150, 4.2.1.17, 4.2.1.55 | ECD_RS19545 or ECD_RS11740 | -
ACOAD2f: Acyl-CoA dehydrogenase (hexanoyl-CoA) | Flavin adenine dinucleotide oxidized + Hexanoyl-CoA (n-C6:0CoA) <=> Flavin adenine dinucleotide reduced + Trans-Hex-2-enoyl-CoA | cytosol | 1.3.99.3 | fadE | -
ECOAH2: 3-hydroxyacyl-CoA dehydratase (3-hydroxyhexanoyl-CoA) | (S)-3-Hydroxyhexanoyl-CoA <=> H2O + Trans-Hex-2-enoyl-CoA | cytosol | 4.2.1.17, 4.2.1.74 | ECD_RS19545 or ECD_RS11740 | -
ACOAD3f: Acyl-CoA dehydrogenase (octanoyl-CoA) | Flavin adenine dinucleotide oxidized + Octanoyl-CoA (n-C8:0CoA) <=> Flavin adenine dinucleotide reduced + Trans-Oct-2-enoyl-CoA | cytosol | 1.3.99.3, 1.3.99.-, 1.3.3.6, 1.3.8.8, 1.3.8.7 | fadE | -
ECOAH3: 3-hydroxyacyl-CoA dehydratase (3-hydroxyoctanoyl-CoA) | (S)-3-Hydroxyoctanoyl-CoA <=> H2O + Trans-Oct-2-enoyl-CoA | cytosol | 4.2.1.17, 4.2.1.74 | ECD_RS19545 or ECD_RS11740 | -
ACOAD4f: Acyl-CoA dehydrogenase (decanoyl-CoA) | Decanoyl-CoA (n-C10:0CoA) + Flavin adenine dinucleotide oxidized <=> Trans-Dec-2-enoyl-CoA + Flavin adenine dinucleotide reduced | cytosol | 1.3.99.3 | fadE | -
ECOAH4: 3-hydroxyacyl-CoA dehydratase (3-hydroxydecanoyl-CoA) | (S)-3-Hydroxydecanoyl-CoA <=> Trans-Dec-2-enoyl-CoA + H2O | cytosol | 4.2.1.17, 4.2.1.74 | ECD_RS19545 or ECD_RS11740 | -
ACOAD5f: Acyl-CoA dehydrogenase (dodecanoyl-CoA) | Dodecanoyl-CoA (n-C12:0CoA) + Flavin adenine dinucleotide oxidized <=> Trans-Dodec-2-enoyl-CoA + Flavin adenine dinucleotide reduced | cytosol | 1.3.99.3, 1.3.99.-, 1.3.3.6, 1.3.8.8, 1.3.8.7 | fadE | -
ECOAH5: 3-hydroxyacyl-CoA dehydratase (3-hydroxydodecanoyl-CoA) | (S)-3-Hydroxydodecanoyl-CoA <=> Trans-Dodec-2-enoyl-CoA + H2O | cytosol | 4.2.1.17, 4.2.1.74 | ECD_RS19545 or ECD_RS11740 | -
ACOATA: Acetyl-CoA ACP transacylase | Acyl carrier protein + Acetyl-CoA <=> Acetyl-ACP + Coenzyme A | cytosol | 2.3.1.180, 2.3.1.85, 2.3.1.86, 2.3.1.179, 2.3.1.-, 2.3.1.38, 2.3.1.41 | ECD_RS05810 and ECD_RS05795 | -
KAS14: Beta-ketoacyl-ACP synthase | Acetyl-ACP + H+ + Malonyl-[acyl-carrier protein] => Acyl carrier protein + Acetoacetyl-ACP + CO2 | cytosol | 2.3.1.180, 2.3.1.85, 2.3.1.86, 2.3.1.179, 2.3.1.-, 2.3.1.41 | ECD_RS11655 or ECD_RS05815 | -
MCOATA: Malonyl-CoA-ACP transacylase | Acyl carrier protein + Malonyl CoA <=> Coenzyme A + Malonyl-[acyl-carrier protein] | cytosol | 2.3.1.85, 2.3.1.86, 2.3.1.0, 2.3.1.39, 2.3.1.- | ECD_RS05810 and ECD_RS05800 | -
KAS15: Beta-ketoacyl-ACP synthase (2) | Acetyl-CoA + H+ + Malonyl-[acyl-carrier protein] => Acetoacetyl-ACP + CO2 + Coenzyme A | cytosol | 2.3.1.180 | ECD_RS05795 | -
MACPD: Malonyl-ACP decarboxylase | H+ + Malonyl-[acyl-carrier protein] => Acetyl-ACP + CO2 | cytosol | 4.1.1.87 | ECD_RS11655 | -
ACACT2r: Acetyl-CoA C-acyltransferase (butanoyl-CoA) (r) | Acetyl-CoA + Butanoyl-CoA <=> 3-Oxohexanoyl-CoA + Coenzyme A | cytosol | 2.3.1.9, 2.3.1.16 | ECD_RS11745 or ECD_RS19540 | -
HACD2: 3-hydroxyacyl-CoA dehydrogenase (3-oxohexanoyl-CoA) | 3-Oxohexanoyl-CoA + H+ + Nicotinamide adenine dinucleotide - reduced <=> (S)-3-Hydroxyhexanoyl-CoA + Nicotinamide adenine dinucleotide | cytosol | 1.1.1.35, 1.1.1.211 | ECD_RS19545 or ECD_RS11740 | -
HACD2i: 3-hydroxyacyl-CoA dehydrogenase (3-oxohexanoyl-CoA) | (S)-3-Hydroxyhexanoyl-CoA + Nicotinamide adenine dinucleotide => 3-Oxohexanoyl-CoA + H+ + Nicotinamide adenine dinucleotide - reduced | cytosol | 1.1.1.35, 1.1.1.211 | ECD_RS19545 or ECD_RS11740 | -
ACACT11: 3-ketoacyl-CoA thiolase | 3-Oxohexanoyl-CoA + Coenzyme A => Acetyl-CoA + Butanoyl-CoA | cytosol | - | ECD_RS19540 or ECD_RS11745 | -
ACCOAC: Acetyl-CoA carboxylase | Acetyl-CoA + ATP + Bicarbonate => ADP + H+ + Malonyl CoA + Phosphate | cytosol | 6.4.1.2 | ECD_RS00950 and ECD_RS11620 and ECD_RS16220 and ECD_RS16225 | -
ACACT1r: Acetyl-CoA C-acetyltransferase | 2 Acetyl-CoA <=> Acetoacetyl-CoA + Coenzyme A | cytosol | 2.3.1.9 | ECD_RS11160 or ECD_RS11745 or ECD_RS19540 | -
HACD1: 3-hydroxyacyl-CoA dehydrogenase (acetoacetyl-CoA) | Acetoacetyl-CoA + H+ + Nicotinamide adenine dinucleotide - reduced <=> (S)-3-Hydroxybutanoyl-CoA + Nicotinamide adenine dinucleotide | cytosol | 1.1.1.35 | ECD_RS19545 or ECD_RS11740 | -
HACD1i: 3-hydroxyacyl-CoA dehydrogenase (acetoacetyl-CoA) | (S)-3-Hydroxybutanoyl-CoA + Nicotinamide adenine dinucleotide => Acetoacetyl-CoA + H+ + Nicotinamide adenine dinucleotide - reduced | cytosol | 1.1.1.35 | ECD_RS19545 or ECD_RS11740 | -
KAT1: 3-ketoacyl-CoA thiolase | Acetoacetyl-CoA + Coenzyme A => 2 Acetyl-CoA | cytosol | 2.3.1.9 | ECD_RS11745 or ECD_RS19540 | -
ACACT3r: Acetyl-CoA C-acyltransferase (hexanoyl-CoA) (r) | Acetyl-CoA + Hexanoyl-CoA (n-C6:0CoA) <=> 3-Oxooctanoyl-CoA + Coenzyme A | cytosol | 2.3.1.9 | ECD_RS11745 or ECD_RS19540 | -
HACD3: 3-hydroxyacyl-CoA dehydrogenase (3-oxooctanoyl-CoA) | 3-Oxooctanoyl-CoA + H+ + Nicotinamide adenine dinucleotide - reduced <=> (S)-3-Hydroxyoctanoyl-CoA + Nicotinamide adenine dinucleotide | cytosol | 1.1.1.35, 1.1.1.211 | ECD_RS19545 or ECD_RS11740 | -
HACD3i: 3-hydroxyacyl-CoA dehydrogenase (3-oxooctanoyl-CoA) | (S)-3-Hydroxyoctanoyl-CoA + Nicotinamide adenine dinucleotide => 3-Oxooctanoyl-CoA + H+ + Nicotinamide adenine dinucleotide - reduced | cytosol | 1.1.1.35, 1.1.1.211 | ECD_RS11740 or ECD_RS19545 | -
ACACT8: 3-ketoacyl-CoA thiolase | 3-Oxooctanoyl-CoA + Coenzyme A => Acetyl-CoA + Hexanoyl-CoA (n-C6:0CoA) | cytosol | - | ECD_RS11745 or ECD_RS19540 | -
ACACT4r: Acetyl-CoA C-acyltransferase (octanoyl-CoA) (r) | Acetyl-CoA + Octanoyl-CoA (n-C8:0CoA) <=> 3-Oxodecanoyl-CoA + Coenzyme A | cytosol | 2.3.1.9, 2.3.1.16 | ECD_RS11745 or ECD_RS19540 | -
HACD4: 3-hydroxyacyl-CoA dehydrogenase (3-oxodecanoyl-CoA) | 3-Oxodecanoyl-CoA + H+ + Nicotinamide adenine dinucleotide - reduced <=> (S)-3-Hydroxydecanoyl-CoA + Nicotinamide adenine dinucleotide | cytosol | 1.1.1.35, 1.1.1.211 | ECD_RS19545 or ECD_RS11740 | -
HACD4i: 3-hydroxyacyl-CoA dehydrogenase (3-oxodecanoyl-CoA) | (S)-3-Hydroxydecanoyl-CoA + Nicotinamide adenine dinucleotide => 3-Oxodecanoyl-CoA + H+ + Nicotinamide adenine dinucleotide - reduced | cytosol | 1.1.1.35, 1.1.1.211 | ECD_RS19545 or ECD_RS11740 | -
ACACT13: 3-ketoacyl-CoA thiolase | 3-Oxodecanoyl-CoA + Coenzyme A => Acetyl-CoA + Octanoyl-CoA (n-C8:0CoA) | cytosol | - | ECD_RS11745 or ECD_RS19540 | -
ACACT5r: Acetyl-CoA C-acyltransferase (decanoyl-CoA) (r) | Acetyl-CoA + Decanoyl-CoA (n-C10:0CoA) <=> 3-Oxododecanoyl-CoA + Coenzyme A | cytosol | 2.3.1.9 | ECD_RS11745 or ECD_RS19540 | -
HACD5: 3-hydroxyacyl-CoA dehydrogenase (3-oxododecanoyl-CoA) | 3-Oxododecanoyl-CoA + H+ + Nicotinamide adenine dinucleotide - reduced <=> (S)-3-Hydroxydodecanoyl-CoA + Nicotinamide adenine dinucleotide | cytosol | 1.1.1.35, 1.1.1.211 | ECD_RS19545 or ECD_RS11740 | -
HACD5i: 3-hydroxyacyl-CoA dehydrogenase (3-oxododecanoyl-CoA) | (S)-3-Hydroxydodecanoyl-CoA + Nicotinamide adenine dinucleotide => 3-Oxododecanoyl-CoA + H+ + Nicotinamide adenine dinucleotide - reduced | cytosol | 1.1.1.35, 1.1.1.211 | ECD_RS19545 or ECD_RS11740 | -
ACACT10: 3-ketoacyl-CoA thiolase | 3-Oxododecanoyl-CoA + Coenzyme A => Acetyl-CoA + Decanoyl-CoA (n-C10:0CoA) | cytosol | - | ECD_RS11745 or ECD_RS19540 | -
ACACT6r: Acetyl-CoA C-acyltransferase (dodecanoyl-CoA) (r) | Acetyl-CoA + Dodecanoyl-CoA (n-C12:0CoA) <=> 3-Oxotetradecanoyl-CoA + Coenzyme A | cytosol | 2.3.1.9, 2.3.1.16 | ECD_RS11745 or ECD_RS19540 | -
HACD6: 3-hydroxyacyl-CoA dehydrogenase (3-oxotetradecanoyl-CoA) | 3-Oxotetradecanoyl-CoA + H+ + Nicotinamide adenine dinucleotide - reduced <=> (S)-3-Hydroxytetradecanoyl-CoA + Nicotinamide adenine dinucleotide | cytosol | 1.1.1.35, 1.1.1.211 | ECD_RS19545 or ECD_RS11740 | -
HACD6i: 3-hydroxyacyl-CoA dehydrogenase (3-oxotetradecanoyl-CoA) | (S)-3-Hydroxytetradecanoyl-CoA + Nicotinamide adenine dinucleotide => 3-Oxotetradecanoyl-CoA + H+ + Nicotinamide adenine dinucleotide - reduced | cytosol | 1.1.1.35, 1.1.1.211 | ECD_RS19545 or ECD_RS11740 | -
ACACT9: 3-ketoacyl-CoA thiolase | 3-Oxotetradecanoyl-CoA + Coenzyme A => Acetyl-CoA + Dodecanoyl-CoA (n-C12:0CoA) | cytosol | - | ECD_RS19540 or ECD_RS11745 | -
ACACT7r: Acetyl-CoA C-acyltransferase (tetradecanoyl-CoA) (r) | Acetyl-CoA + Tetradecanoyl-CoA (n-C14:0CoA) <=> 3-Oxohexadecanoyl-CoA + Coenzyme A | cytosol | 2.3.1.9, 2.3.1.16, 2.3.1.155 | ECD_RS11745 or ECD_RS19540 | -
HACD7: 3-hydroxyacyl-CoA dehydrogenase (3-oxohexadecanoyl-CoA) | 3-Oxohexadecanoyl-CoA + H+ + Nicotinamide adenine dinucleotide - reduced <=> (S)-3-Hydroxyhexadecanoyl-CoA + Nicotinamide adenine dinucleotide | cytosol | 1.1.1.35, 1.1.1.211 | ECD_RS19545 or ECD_RS11740 | -
HACD7i: 3-hydroxyacyl-CoA dehydrogenase (3-oxohexadecanoyl-CoA) | (S)-3-Hydroxyhexadecanoyl-CoA + Nicotinamide adenine dinucleotide => 3-Oxohexadecanoyl-CoA + H+ + Nicotinamide adenine dinucleotide - reduced | cytosol | 1.1.1.35, 1.1.1.211 | ECD_RS19545 or ECD_RS11740 | -
ACACT12: 3-ketoacyl-CoA thiolase | 3-Oxohexadecanoyl-CoA + Coenzyme A => Acetyl-CoA + Tetradecanoyl-CoA (n-C14:0CoA) | cytosol | - | ECD_RS19540 or ECD_RS11745 | -
ACACT8r_copy1: Acetyl-CoA acyltransferase (hexadecanoyl-CoA), (r) | 3-Oxooctadecanoyl-CoA + Coenzyme A <=> Acetyl-CoA + Palmitoyl-CoA (n-C16:0CoA) | cytosol | - | ECD_RS11745 or ECD_RS19540 | -
HACD8: 3-hydroxyacyl-CoA dehydrogenase (3-oxooctadecanoyl-CoA), peroxisomal | 3-Oxooctadecanoyl-CoA + H+ + Nicotinamide adenine dinucleotide - reduced <=> (S)-3-Hydroxyoctadecanoyl-CoA + Nicotinamide adenine dinucleotide | cytosol | 1.1.1.35 | ECD_RS19545 or ECD_RS11740 | -
HACD8i: 3-hydroxyacyl-CoA dehydrogenase (3-oxooctadecanoyl-CoA) | (S)-3-Hydroxyoctadecanoyl-CoA + Nicotinamide adenine dinucleotide => 3-Oxooctadecanoyl-CoA + H+ + Nicotinamide adenine dinucleotide - reduced | cytosol | 1.1.1.35 | ECD_RS19545 or ECD_RS11740 | -
ACACT8r_copy2: Acetyl-CoA acyltransferase (hexadecanoyl-CoA), (r) | 3-Oxooctadecanoyl-CoA + Coenzyme A => Acetyl-CoA + Palmitoyl-CoA (n-C16:0CoA) | cytosol | - | ECD_RS19540 or ECD_RS11745 | -

Genes: fadE, ECD_RS05810, ECD_RS05795, ECD_RS11745, ECD_RS19540, ECD_RS00950, ECD_RS11620, ECD_RS16220, ECD_RS16225, ECD_RS11160, ECD_RS19545, ECD_RS11740, ECD_RS11655, ECD_RS05815, ECD_RS05800